Profiling Pretomanid as a Therapeutic Option for TB Infection: Evidence to Date
Profiling Pretomanid as a Therapeutic Option for TB Infection: Evidence to Date. Stephani L Stancil, et al. Drug Des Devel Ther. 2021;15:2815-2830. PMC8253981, F2

(A) Intracellular activation pathway for nitroimidazoles. (B) Keto mycolic acid synthesis pathway. Pretomanid blocks formation of keto mycolic acids, a component of the cell wall, by impairing oxidation of precursor, hydroxymycolic acid.
